Involvement of YAP-1, the Homolog of Yes-Associated Protein, in the Wnt-Mediated Neuronal Polarization in Caenorhabditis elegans.
GO-CAM causal activity model. Organism: Caenorhabditis elegans.
Gene products: cwn-1, cwn-2, yap-1

Activities:
1. receptor ligand activity, enabled by cwn-1 [sequence similarity: PMID 8510930]
   indirectly positively regulates (+) step 3 (yap-1 transcription coactivator activity) [mutant phenotype: PMID 29853655]
2. receptor ligand activity, enabled by cwn-2 [sequence similarity: PMID 8510930]
   indirectly positively regulates (+) step 3 (yap-1 transcription coactivator activity) [mutant phenotype: PMID 29853655]
3. transcription coactivator activity, enabled by yap-1 [sequence similarity: PMID 23396260]
   occurs in: nucleus (part of ALM) [PMID 29853655]
   part of: establishment of cell polarity (occurs in ALM) [PMID 29853655]
Other statements:
- yap-1 (located in nucleus (part of PLM)) [direct assay: PMID 29853655]